Pathway figure: Battle between host and SARS-CoV-2: Innate immunity and viral evasion strategies
Paper: The battle between host and SARS-CoV-2: Innate immunity and viral evasion strategies. Shilei Zhang, et al. Mol Ther. 2022 May 4;30(5):1869-1884. PMC8842579, F4
Candidate Homo sapiens genes, from OCR of the figure and alias matching: TLR2, MYD88, TLR4, SYK, MAVS, TRAF3, TBK1, IRF3, IFNAR1, IFNAR2, TYK2, JAK1, STAT2, STAT1, IRF9

Caption: Innate immune evasion by SARS-CoV-2Recognition by PRRs triggers a signaling cascade that culminates in the transcription and subsequent generation of interferons. SARS-CoV-2 has evolved to antagonize these pathways at virtually all stages, indicated by red blunt end arrows. Red solid arrows indicate hyperactivated signal cascade by SARS-CoV-2. Black solid arrows indicated pathway connection.
